Protein: Syt12 (synaptotagmin 12)
Species: Rattus norvegicus
Database: PhosphoSitePlus regulatory sites
Protein type: Membrane protein, integral; Vesicle
UniProt: P97610

Modified sites with a known effect (1):
- S97 phosphorylation: GPPSRKGsLSIEDTF | process: exocytosis, altered | note: increases spontaneous neurotransmitter release | PMID 17190793
